Pathway: acetyl-CoA biosynthesis
Organism: Glaesserella parasuis serovar 5 (strain SH0165) (Haemophilus parasuis)

Class: Metabolic intermediate biosynthesis

Sub-pathway: acetyl-CoA from acetate
Step 1 of 2: Acetate kinase, gene ackA (HAPS_0392), UniProt B8F420, EC 2.7.2.1
  acetate + ATP = acetyl phosphate + ADP [RHEA:11352]
  Cofactors: Mg(2+), Mn(2+)
  Location: Cytoplasm
  Function: Catalyzes the formation of acetyl phosphate from acetate and ATP. Can also catalyze the reverse reaction.
  Evidence for the pathway: by sequence model
